Nebivolol
Homo sapiens, Comparative Toxicogenomics Database, MeSH D000068577

Nebivolol results in decreased expression of mRNA:
- CCL2, IL1A, PDGFA, PTGS2, TNFAIP6 (PMID 17467819)
- ICAM1, PDGFB, SELE, SELP, VCAM1 (PMID 17310107)
- EDN1 (PMID 11078433)

Nebivolol results in increased expression of mRNA:
- DHCR24, VIPR1 (PMID 17467819)
- DDAH2 (PMID 17977009)

Nebivolol results in decreased secretion of protein:
- CCL2 (PMID 17310107)
- EDN1 (PMID 11078433)

Nebivolol results in increased activity of protein:
- DDAH2, NOS3 (PMID 17977009)

Nebivolol results in increased expression of protein:
- DDAH2 (PMID 17977009)
- NPPB (PMID 18192850)

Nebivolol affects the activity of protein:
- ESR2 (PMID 19330906)

Nebivolol binds to protein:
- MRGPRX2 (PMID 39285676)

Interactions in context:
- Nebivolol inhibits the reaction [CGP 12177 binds to ADRB1 protein] (PMID 12535855)
- Nebivolol inhibits the reaction [cyanopindolol binds to ADRB1 protein] (PMID 12535855)
- Nebivolol inhibits the reaction [Epinephrine results in increased activity of ADRB1 protein] (PMID 30155694)
- Nebivolol binds to and results in decreased activity of AR protein (PMID 25752796)
- Dactinomycin inhibits the reaction [Nebivolol results in increased expression of DDAH2 mRNA] (PMID 17977009)
- Nebivolol binds to and results in decreased activity of ESR1 protein (PMID 25752796)
- Nebivolol binds to and results in decreased activity of ESR2 protein (PMID 25752796)
- Nebivolol binds to and results in decreased activity of PGR protein (PMID 25752796)
- Nebivolol binds to and results in decreased activity of THRA protein (PMID 25752796)

Effects on cell and tissue processes:
- Nebivolol inhibits the reaction [[PDGFB protein binds to PDGFB protein] which results in increased cell population proliferation], in Coronary Vessels, Muscle, Smooth, Vascular, Cells, Cultured (PMID 11078433)
- Nebivolol inhibits the reaction [TGFB1 protein results in increased cell population proliferation], in Coronary Vessels, Muscle, Smooth, Vascular, Cells, Cultured (PMID 11078433)
- Nebivolol results in increased positive regulation of mast cell degranulation, in Mast Cells, Cell Line (PMID 39285676)
- Nebivolol affects regulation of blood pressure, in Cardiovascular System (PMID 12195121, 18192850)
- Nebivolol affects the reaction [Terbutaline results in increased regulation of blood pressure], in Cardiovascular System (PMID 12795776)
- Nebivolol results in decreased regulation of blood pressure, in Cardiovascular System (PMID 15716701)
- Nebivolol results in decreased regulation of heart rate, in Cardiovascular System (PMID 12195121, 7692155)
- Nebivolol results in decreased response to oxidative stress, in Endothelial Cells (PMID 15716701)
- Nebivolol inhibits the reaction [Acetylcholine results in increased vasodilation], in Endothelium (PMID 12195121)
- Nebivolol results in increased vasodilation, in Cardiovascular System (PMID 21035578)
